RIT1: pathway-derived functional interactions
Reactome functional interaction network. Organism: Homo sapiens.

- RIT1 acts on [activation, same complex, shared input] BRAF.
- RIT1 is functionally linked, without direction, to [same complex, shared input] NGF, NTRK1.